Pathway: pyridoxine 5'-phosphate biosynthesis
Organism: Aquifex pyrophilus

Class: Cofactor biosynthesis

Sub-pathway: pyridoxine 5'-phosphate from D-erythrose 4-phosphate
Step 5 of 5: Pyridoxine 5'-phosphate synthase, gene pdxJ, UniProt P46212, EC 2.6.99.2
  3-amino-2-oxopropyl phosphate + 1-deoxy-D-xylulose 5-phosphate = pyridoxine 5'-phosphate + phosphate + 2 H2O + H(+) [RHEA:15265]
  Location: Cytoplasm
  Evidence for the pathway: by sequence model
